Organism: Homo sapiens
Source: OmniPath curated transcription factor targets

Targets, with the resources that list them (1):
- CDKN1A (cyclin dependent kinase inhibitor 1A): CollecTRI, DoRothEA, GEREDB, TRRUST; PMID 17522785, 19755996

Transcription factor: FOXG1 (forkhead box G1)
